Organisms with evidence: Escherichia coli str. K-12 substr. MG1655, Thermococcus kodakarensis, Homo sapiens
Source: MetaCyc

Reactions in order:
1. adenine + α-D-ribose-1-phosphate <=> adenosine + phosphate (EC 2.4.2.1)
   enzyme: adenosine phosphorylase [Escherichia coli], encoded by deoD (b4384), ppnP (b0391); located in cytosol
   enzyme: adenosine phosphorylase [Thermococcus kodakarensis], encoded by pnp (TK1895)
2. adenosine + H2O + H+ => inosine + ammonium (EC 3.5.4.4)
   enzyme: adenosine deaminase [Escherichia coli], encoded by add (b1623); inhibited by p-chloromercuribenzoate, coformycin; located in cytosol
   enzyme: adenosine deaminase, gene not recorded
   enzyme: adenosine deaminase [Homo sapiens], encoded by ADA (P00813); inhibited by EHNA, 2'-deoxycoformycin
3. inosine + ATP => H+ + IMP + ADP (EC 2.7.1.73)
   enzyme: inosine kinase [Escherichia coli], encoded by gsk (b0477); cofactors: K+, Mg2+; activated by ATP; inhibited by Zn2+, Cu2+; located in cytosol
   enzyme: inosine kinase, gene not recorded; cofactors: Mg2+, K+; inhibited by guanosine, GDP, GTP, GMP

Genes (6): deoD, ppnP, pnp, add, ADA, gsk

Pathway name: adenine and adenosine salvage V

Identifier: PWY-6611
Synonyms: adenosine nucleosides salvage V
Pathway class: Adenine and Adenosine Salvage
Expected taxonomic range: Bacteria
Key reactions: inosine kinase; adenosine deaminase
